Sodium Chloride (part 6 of 12)
Homo sapiens, Comparative Toxicogenomics Database, MeSH D012965

- [Sodium Chloride co-treated with Furaldehyde] results in increased expression of KHSRP protein (PMID 38598786)
- [Sodium Chloride co-treated with pyrogallol 1,3-dimethyl ether] results in decreased expression of KHSRP protein (PMID 38598786)
- [Sodium Chloride co-treated with pyrogallol 1,3-dimethyl ether] results in increased expression of and affects the localization of KHSRP protein (PMID 38598786)
- [Sodium Chloride co-treated with Furaldehyde] results in decreased expression of and affects the localization of KIAA1217 protein (PMID 38598786)
- [Sodium Chloride co-treated with pyrogallol 1,3-dimethyl ether] results in increased expression of and affects the localization of KIAA1217 protein (PMID 38598786)
- [Sodium Chloride co-treated with pyrogallol 1,3-dimethyl ether] results in decreased expression of and affects the localization of KIAA1671 protein (PMID 38598786)
- [Sodium Chloride co-treated with Furaldehyde] results in decreased expression of KIF5B protein (PMID 38598786)
- [Sodium Chloride co-treated with Furaldehyde] results in decreased expression of and affects the localization of KLC3 protein (PMID 38598786)
- [Sodium Chloride co-treated with Furaldehyde] results in decreased expression of KPNB1 protein (PMID 38598786)
- [Sodium Chloride co-treated with Furaldehyde] results in increased expression of and affects the localization of KPNB1 protein (PMID 38598786)
- [Sodium Chloride co-treated with pyrogallol 1,3-dimethyl ether] results in decreased expression of and affects the localization of KPNB1 protein (PMID 38598786)
- [Sodium Chloride co-treated with Furaldehyde] results in decreased expression of and affects the localization of KRAS protein (PMID 38598786)
- [Sodium Chloride co-treated with pyrogallol 1,3-dimethyl ether] results in increased expression of and affects the localization of KRAS protein (PMID 38598786)
- [Sodium Chloride co-treated with Furaldehyde] results in increased expression of and affects the localization of KRT1 protein (PMID 38598786)
- [Sodium Chloride co-treated with Furaldehyde] results in increased expression of KRT1 protein (PMID 38598786)
- [Sodium Chloride co-treated with pyrogallol 1,3-dimethyl ether] results in decreased expression of and affects the localization of KRT1 protein (PMID 38598786)
- [Sodium Chloride co-treated with pyrogallol 1,3-dimethyl ether] results in decreased expression of KRT1 protein (PMID 38598786)
- [Sodium Chloride co-treated with Furaldehyde] results in increased expression of and affects the localization of KRT10 protein (PMID 38598786)
- [Sodium Chloride co-treated with Furaldehyde] results in increased expression of KRT10 protein (PMID 38598786)
- [Sodium Chloride co-treated with pyrogallol 1,3-dimethyl ether] results in decreased expression of and affects the localization of KRT10 protein (PMID 38598786)
- [Sodium Chloride co-treated with pyrogallol 1,3-dimethyl ether] results in decreased expression of KRT10 protein (PMID 38598786)
- [Sodium Chloride co-treated with pyrogallol 1,3-dimethyl ether] results in decreased expression of and affects the localization of KRT12 protein (PMID 38598786)
- [Sodium Chloride co-treated with pyrogallol 1,3-dimethyl ether] results in increased expression of KRT12 protein (PMID 38598786)
- [Sodium Chloride co-treated with Furaldehyde] results in increased expression of and affects the localization of KRT13 protein (PMID 38598786)
- [Sodium Chloride co-treated with pyrogallol 1,3-dimethyl ether] results in decreased expression of and affects the localization of KRT13 protein (PMID 38598786)
- [Sodium Chloride co-treated with pyrogallol 1,3-dimethyl ether] results in increased expression of KRT13 protein (PMID 38598786)
- [Sodium Chloride co-treated with Furaldehyde] results in increased expression of and affects the localization of KRT14 protein (PMID 38598786)
- [Sodium Chloride co-treated with pyrogallol 1,3-dimethyl ether] results in decreased expression of and affects the localization of KRT14 protein (PMID 38598786)
- [Sodium Chloride co-treated with pyrogallol 1,3-dimethyl ether] results in increased expression of KRT14 protein (PMID 38598786)
- [Sodium Chloride co-treated with Furaldehyde] results in increased expression of and affects the localization of KRT15 protein (PMID 38598786)
- [Sodium Chloride co-treated with pyrogallol 1,3-dimethyl ether] results in decreased expression of and affects the localization of KRT15 protein (PMID 38598786)
- [Sodium Chloride co-treated with Furaldehyde] results in increased expression of and affects the localization of KRT16 protein (PMID 38598786)
- [Sodium Chloride co-treated with pyrogallol 1,3-dimethyl ether] results in decreased expression of and affects the localization of KRT16 protein (PMID 38598786)
- [Sodium Chloride co-treated with Furaldehyde] results in increased expression of and affects the localization of KRT17 protein (PMID 38598786)
- [Sodium Chloride co-treated with pyrogallol 1,3-dimethyl ether] results in decreased expression of and affects the localization of KRT17 protein (PMID 38598786)
- [Sodium Chloride co-treated with Furaldehyde] results in increased expression of and affects the localization of KRT18 protein (PMID 38598786)
- [Sodium Chloride co-treated with pyrogallol 1,3-dimethyl ether] results in decreased expression of and affects the localization of KRT18 protein (PMID 38598786)
- [Sodium Chloride co-treated with pyrogallol 1,3-dimethyl ether] results in increased expression of KRT18 protein (PMID 38598786)
- [Sodium Chloride co-treated with Furaldehyde] results in increased expression of and affects the localization of KRT19 protein (PMID 38598786)
- [Sodium Chloride co-treated with pyrogallol 1,3-dimethyl ether] results in decreased expression of and affects the localization of KRT19 protein (PMID 38598786)
- [Sodium Chloride co-treated with Furaldehyde] results in decreased expression of KRT23 protein (PMID 38598786)
- [Sodium Chloride co-treated with Furaldehyde] results in increased expression of and affects the localization of KRT23 protein (PMID 38598786)
- [Sodium Chloride co-treated with pyrogallol 1,3-dimethyl ether] results in decreased expression of and affects the localization of KRT23 protein (PMID 38598786)
- [Sodium Chloride co-treated with pyrogallol 1,3-dimethyl ether] results in increased expression of KRT23 protein (PMID 38598786)
- [Sodium Chloride co-treated with Furaldehyde] results in decreased expression of KRT24 protein (PMID 38598786)
- [Sodium Chloride co-treated with Furaldehyde] results in increased expression of and affects the localization of KRT24 protein (PMID 38598786)
- [Sodium Chloride co-treated with pyrogallol 1,3-dimethyl ether] results in decreased expression of and affects the localization of KRT24 protein (PMID 38598786)
- [Sodium Chloride co-treated with pyrogallol 1,3-dimethyl ether] results in increased expression of KRT24 protein (PMID 38598786)
- [Sodium Chloride co-treated with Furaldehyde] results in increased expression of and affects the localization of KRT28 protein (PMID 38598786)
- [Sodium Chloride co-treated with pyrogallol 1,3-dimethyl ether] results in decreased expression of and affects the localization of KRT28 protein (PMID 38598786)
- [Sodium Chloride co-treated with Furaldehyde] results in decreased expression of KRT4 protein (PMID 38598786)
- [Sodium Chloride co-treated with Furaldehyde] results in increased expression of and affects the localization of KRT4 protein (PMID 38598786)
- [Sodium Chloride co-treated with pyrogallol 1,3-dimethyl ether] results in decreased expression of and affects the localization of KRT4 protein (PMID 38598786)
- [Sodium Chloride co-treated with pyrogallol 1,3-dimethyl ether] results in increased expression of KRT4 protein (PMID 38598786)
- [Sodium Chloride co-treated with Furaldehyde] results in increased expression of and affects the localization of KRT5 protein (PMID 38598786)
- [Sodium Chloride co-treated with pyrogallol 1,3-dimethyl ether] results in decreased expression of and affects the localization of KRT5 protein (PMID 38598786)
- [Sodium Chloride co-treated with pyrogallol 1,3-dimethyl ether] results in increased expression of KRT5 protein (PMID 38598786)
- [Sodium Chloride co-treated with Furaldehyde] results in increased expression of and affects the localization of KRT6A protein (PMID 38598786)
- [Sodium Chloride co-treated with pyrogallol 1,3-dimethyl ether] results in decreased expression of and affects the localization of KRT6A protein (PMID 38598786)
- [Sodium Chloride co-treated with Furaldehyde] results in increased expression of and affects the localization of KRT6B protein (PMID 38598786)
- [Sodium Chloride co-treated with pyrogallol 1,3-dimethyl ether] results in decreased expression of and affects the localization of KRT6B protein (PMID 38598786)
- [Sodium Chloride co-treated with Furaldehyde] results in decreased expression of KRT7 protein (PMID 38598786)
- [Sodium Chloride co-treated with Furaldehyde] results in increased expression of and affects the localization of KRT7 protein (PMID 38598786)
- [Sodium Chloride co-treated with pyrogallol 1,3-dimethyl ether] results in decreased expression of and affects the localization of KRT7 protein (PMID 38598786)
- [Sodium Chloride co-treated with Furaldehyde] results in increased expression of and affects the localization of KRT75 protein (PMID 38598786)
- [Sodium Chloride co-treated with pyrogallol 1,3-dimethyl ether] results in decreased expression of and affects the localization of KRT75 protein (PMID 38598786)
- [Sodium Chloride co-treated with pyrogallol 1,3-dimethyl ether] results in increased expression of KRT75 protein (PMID 38598786)
- [Sodium Chloride co-treated with Furaldehyde] results in increased expression of and affects the localization of KRT77 protein (PMID 38598786)
- [Sodium Chloride co-treated with pyrogallol 1,3-dimethyl ether] results in decreased expression of and affects the localization of KRT77 protein (PMID 38598786)
- [Sodium Chloride co-treated with Furaldehyde] results in decreased expression of KRT78 protein (PMID 38598786)
- [Sodium Chloride co-treated with Furaldehyde] results in increased expression of and affects the localization of KRT78 protein (PMID 38598786)
- [Sodium Chloride co-treated with pyrogallol 1,3-dimethyl ether] results in decreased expression of and affects the localization of KRT78 protein (PMID 38598786)
- [Sodium Chloride co-treated with pyrogallol 1,3-dimethyl ether] results in increased expression of KRT78 protein (PMID 38598786)
- [Sodium Chloride co-treated with Furaldehyde] results in decreased expression of KRT8 protein (PMID 38598786)
- [Sodium Chloride co-treated with Furaldehyde] results in increased expression of and affects the localization of KRT8 protein (PMID 38598786)
- [Sodium Chloride co-treated with pyrogallol 1,3-dimethyl ether] results in decreased expression of and affects the localization of KRT8 protein (PMID 38598786)
- [Sodium Chloride co-treated with pyrogallol 1,3-dimethyl ether] results in increased expression of KRT8 protein (PMID 38598786)
- [Sodium Chloride co-treated with Furaldehyde] results in decreased expression of KRT80 protein (PMID 38598786)
- [Sodium Chloride co-treated with Furaldehyde] results in increased expression of and affects the localization of KRT80 protein (PMID 38598786)
- [Sodium Chloride co-treated with pyrogallol 1,3-dimethyl ether] results in decreased expression of and affects the localization of KRT80 protein (PMID 38598786)
- [Sodium Chloride co-treated with pyrogallol 1,3-dimethyl ether] results in increased expression of KRT80 protein (PMID 38598786)
- [Sodium Chloride co-treated with pyrogallol 1,3-dimethyl ether] results in decreased expression of KTN1 protein (PMID 38598786)
- [Sodium Chloride co-treated with pyrogallol 1,3-dimethyl ether] results in increased expression of and affects the localization of KTN1 protein (PMID 38598786)
- [Sodium Chloride co-treated with Furaldehyde] results in increased expression of and affects the localization of LAD1 protein (PMID 38598786)
- [Sodium Chloride co-treated with Furaldehyde] results in increased expression of LAD1 protein (PMID 38598786)
- [Sodium Chloride co-treated with pyrogallol 1,3-dimethyl ether] results in decreased expression of LAD1 protein (PMID 38598786)
- [Sodium Chloride co-treated with Furaldehyde] results in increased expression of LAMA3 protein (PMID 38598786)
- [Sodium Chloride co-treated with pyrogallol 1,3-dimethyl ether] results in decreased expression of LAMA3 protein (PMID 38598786)
- [Sodium Chloride co-treated with pyrogallol 1,3-dimethyl ether] results in increased expression of and affects the localization of LAMA3 protein (PMID 38598786)
- [Sodium Chloride co-treated with Furaldehyde] results in increased expression of and affects the localization of LAMB3 protein (PMID 38598786)
- [Sodium Chloride co-treated with Furaldehyde] results in increased expression of LAMB3 protein (PMID 38598786)
- [Sodium Chloride co-treated with pyrogallol 1,3-dimethyl ether] results in decreased expression of LAMB3 protein (PMID 38598786)
- [Sodium Chloride co-treated with Furaldehyde] results in increased expression of LAMC2 protein (PMID 38598786)
- [Sodium Chloride co-treated with pyrogallol 1,3-dimethyl ether] results in decreased expression of LAMC2 protein (PMID 38598786)
- [Sodium Chloride co-treated with pyrogallol 1,3-dimethyl ether] results in increased expression of and affects the localization of LAMP1 protein (PMID 38598786)
- [Sodium Chloride co-treated with Furaldehyde] results in decreased expression of and affects the localization of LAP3 protein (PMID 38598786)
- [Sodium Chloride co-treated with Furaldehyde] results in increased expression of LAP3 protein (PMID 38598786)
- [Sodium Chloride co-treated with pyrogallol 1,3-dimethyl ether] results in decreased expression of LAP3 protein (PMID 38598786)
- [Sodium Chloride co-treated with Furaldehyde] results in increased expression of and affects the localization of LARP1 protein (PMID 38598786)
- [Sodium Chloride co-treated with pyrogallol 1,3-dimethyl ether] results in decreased expression of LARP1 protein (PMID 38598786)
- [Sodium Chloride co-treated with pyrogallol 1,3-dimethyl ether] results in increased expression of and affects the localization of LARP1 protein (PMID 38598786)
- [Sodium Chloride co-treated with Furaldehyde] results in decreased expression of LARS1 protein (PMID 38598786)
- [Sodium Chloride co-treated with Furaldehyde] results in increased expression of and affects the localization of LARS1 protein (PMID 38598786)
- [Sodium Chloride co-treated with pyrogallol 1,3-dimethyl ether] results in decreased expression of and affects the localization of LARS1 protein (PMID 38598786)
- [Sodium Chloride co-treated with pyrogallol 1,3-dimethyl ether] results in increased expression of LARS1 protein (PMID 38598786)
- [Sodium Chloride co-treated with Furaldehyde] results in increased expression of LASP1 protein (PMID 38598786)
- [Sodium Chloride co-treated with pyrogallol 1,3-dimethyl ether] results in decreased expression of LASP1 protein (PMID 38598786)
- [Sodium Chloride co-treated with Furaldehyde] results in increased expression of and affects the localization of LDHA protein (PMID 38598786)
- [Sodium Chloride co-treated with Furaldehyde] results in increased expression of LDHA protein (PMID 38598786)
- [Sodium Chloride co-treated with pyrogallol 1,3-dimethyl ether] results in decreased expression of and affects the localization of LDHA protein (PMID 38598786)
- [Sodium Chloride co-treated with pyrogallol 1,3-dimethyl ether] results in decreased expression of LDHA protein (PMID 38598786)
- [Sodium Chloride co-treated with Furaldehyde] results in decreased expression of LETM1 protein (PMID 38598786)
- [Sodium Chloride co-treated with Furaldehyde] results in increased expression of and affects the localization of LETM1 protein (PMID 38598786)
- [Sodium Chloride co-treated with Furaldehyde] results in decreased expression of and affects the localization of LGALS1 protein (PMID 38598786)
- [Sodium Chloride co-treated with pyrogallol 1,3-dimethyl ether] results in increased expression of and affects the localization of LGALS1 protein (PMID 38598786)
- [Sodium Chloride co-treated with Furaldehyde] results in decreased expression of and affects the localization of LGALS3 protein (PMID 38598786)
- [Sodium Chloride co-treated with pyrogallol 1,3-dimethyl ether] results in increased expression of and affects the localization of LGALS3 protein (PMID 38598786)
- [Sodium Chloride co-treated with Furaldehyde] results in increased expression of LGALS3BP protein (PMID 38598786)
- [Sodium Chloride co-treated with pyrogallol 1,3-dimethyl ether] results in decreased expression of LGALS3BP protein (PMID 38598786)
- [Sodium Chloride co-treated with Furaldehyde] results in increased expression of LGALSL protein (PMID 38598786)
- [Sodium Chloride co-treated with pyrogallol 1,3-dimethyl ether] results in decreased expression of and affects the localization of LGALSL protein (PMID 38598786)
- [Sodium Chloride co-treated with Furaldehyde] results in increased expression of LMAN1 protein (PMID 38598786)
- [Sodium Chloride co-treated with Furaldehyde] results in increased expression of and affects the localization of LMNA protein (PMID 38598786)
- [Sodium Chloride co-treated with Furaldehyde] results in increased expression of LMNA protein (PMID 38598786)
- [Sodium Chloride co-treated with pyrogallol 1,3-dimethyl ether] results in increased expression of and affects the localization of LMNA protein (PMID 38598786)
- [Sodium Chloride co-treated with Furaldehyde] results in increased expression of LMNB1 protein (PMID 38598786)
- [Sodium Chloride co-treated with pyrogallol 1,3-dimethyl ether] results in decreased expression of LMNB1 protein (PMID 38598786)
- [Sodium Chloride co-treated with Furaldehyde] results in increased expression of LMNB2 protein (PMID 38598786)
- [Sodium Chloride co-treated with pyrogallol 1,3-dimethyl ether] results in increased expression of and affects the localization of LMNB2 protein (PMID 38598786)
- [Sodium Chloride co-treated with pyrogallol 1,3-dimethyl ether] results in decreased expression of and affects the localization of LMO7 protein (PMID 38598786)
- [Sodium Chloride co-treated with Furaldehyde] results in decreased expression of and affects the localization of LNPEP protein (PMID 38598786)
- [Sodium Chloride co-treated with Furaldehyde] results in increased expression of LNPEP protein (PMID 38598786)
- [Sodium Chloride co-treated with pyrogallol 1,3-dimethyl ether] results in increased expression of and affects the localization of LNPEP protein (PMID 38598786)
- [Sodium Chloride co-treated with pyrogallol 1,3-dimethyl ether] results in decreased expression of and affects the localization of LONP1 protein (PMID 38598786)
- [Sodium Chloride co-treated with Furaldehyde] results in decreased expression of and affects the localization of LPP protein (PMID 38598786)
- [Sodium Chloride co-treated with pyrogallol 1,3-dimethyl ether] results in increased expression of and affects the localization of LPP protein (PMID 38598786)
- [Sodium Chloride co-treated with Furaldehyde] results in decreased expression of LRPPRC protein (PMID 38598786)
- [Sodium Chloride co-treated with Furaldehyde] results in increased expression of and affects the localization of LRPPRC protein (PMID 38598786)
- [Sodium Chloride co-treated with pyrogallol 1,3-dimethyl ether] results in decreased expression of and affects the localization of LRPPRC protein (PMID 38598786)
- [Sodium Chloride co-treated with pyrogallol 1,3-dimethyl ether] results in increased expression of LRPPRC protein (PMID 38598786)
- [Sodium Chloride co-treated with Furaldehyde] results in decreased expression of and affects the localization of LRRC1 protein (PMID 38598786)
- [Sodium Chloride co-treated with pyrogallol 1,3-dimethyl ether] results in increased expression of and affects the localization of LRRC1 protein (PMID 38598786)
- [Sodium Chloride co-treated with Furaldehyde] results in decreased expression of LRRC47 protein (PMID 38598786)
- [Sodium Chloride co-treated with pyrogallol 1,3-dimethyl ether] results in decreased expression of and affects the localization of LRRC47 protein (PMID 38598786)
- [Sodium Chloride co-treated with Furaldehyde] results in decreased expression of and affects the localization of LRRC59 protein (PMID 38598786)
- [Sodium Chloride co-treated with Furaldehyde] results in increased expression of LRRFIP1 protein (PMID 38598786)
- [Sodium Chloride co-treated with Furaldehyde] results in decreased expression of and affects the localization of LSR protein (PMID 38598786)
- [Sodium Chloride co-treated with pyrogallol 1,3-dimethyl ether] results in increased expression of and affects the localization of LSR protein (PMID 38598786)
- [Sodium Chloride co-treated with Furaldehyde] results in decreased expression of LSS protein (PMID 38598786)
- [Sodium Chloride co-treated with Furaldehyde] results in increased expression of and affects the localization of LSS protein (PMID 38598786)
- [Sodium Chloride co-treated with Furaldehyde] results in increased expression of and affects the localization of LTA4H protein (PMID 38598786)
- [Sodium Chloride co-treated with pyrogallol 1,3-dimethyl ether] results in decreased expression of and affects the localization of LTA4H protein (PMID 38598786)
- [Sodium Chloride co-treated with pyrogallol 1,3-dimethyl ether] results in decreased expression of LTA4H protein (PMID 38598786)
- [Sodium Chloride co-treated with Furaldehyde] results in decreased expression of and affects the localization of LUC7L2 protein (PMID 38598786)
- [Sodium Chloride co-treated with pyrogallol 1,3-dimethyl ether] results in increased expression of and affects the localization of LUC7L2 protein (PMID 38598786)
- [Sodium Chloride co-treated with Furaldehyde] results in decreased expression of LUZP1 protein (PMID 38598786)
- [Sodium Chloride co-treated with Furaldehyde] results in increased expression of and affects the localization of LUZP1 protein (PMID 38598786)
- [Sodium Chloride co-treated with pyrogallol 1,3-dimethyl ether] results in decreased expression of and affects the localization of LUZP1 protein (PMID 38598786)
- [Sodium Chloride co-treated with pyrogallol 1,3-dimethyl ether] results in increased expression of LUZP1 protein (PMID 38598786)
- [Sodium Chloride co-treated with Furaldehyde] results in decreased expression of and affects the localization of LY6D protein (PMID 38598786)
- [Sodium Chloride co-treated with Furaldehyde] results in increased expression of LY6D protein (PMID 38598786)
- [Sodium Chloride co-treated with pyrogallol 1,3-dimethyl ether] results in decreased expression of LY6D protein (PMID 38598786)
- [Sodium Chloride co-treated with pyrogallol 1,3-dimethyl ether] results in increased expression of and affects the localization of LY6D protein (PMID 38598786)
- [Sodium Chloride co-treated with pyrogallol 1,3-dimethyl ether] results in increased expression of LYPD3 protein (PMID 38598786)
- [Sodium Chloride co-treated with Furaldehyde] results in decreased expression of MACF1 protein (PMID 38598786)
- [Sodium Chloride co-treated with pyrogallol 1,3-dimethyl ether] results in decreased expression of and affects the localization of MACF1 protein (PMID 38598786)
- [Sodium Chloride co-treated with pyrogallol 1,3-dimethyl ether] results in increased expression of MACF1 protein (PMID 38598786)
- [Sodium Chloride co-treated with Furaldehyde] results in increased expression of and affects the localization of MAP4 protein (PMID 38598786)
- [Sodium Chloride co-treated with Furaldehyde] results in increased expression of MAP4 protein (PMID 38598786)
- [Sodium Chloride co-treated with pyrogallol 1,3-dimethyl ether] results in decreased expression of MAP4 protein (PMID 38598786)
- [Sodium Chloride co-treated with pyrogallol 1,3-dimethyl ether] results in decreased expression of MAP7 protein (PMID 38598786)
- [Sodium Chloride co-treated with Furaldehyde] results in decreased expression of MAP7D1 protein (PMID 38598786)
- [Sodium Chloride co-treated with Furaldehyde] results in increased expression of and affects the localization of MAP7D1 protein (PMID 38598786)
- [Sodium Chloride co-treated with pyrogallol 1,3-dimethyl ether] results in increased expression of and affects the localization of MAP7D1 protein (PMID 38598786)
- [Sodium Chloride co-treated with Furaldehyde] results in increased expression of and affects the localization of MAPK1 protein (PMID 38598786)
- [Sodium Chloride co-treated with pyrogallol 1,3-dimethyl ether] results in decreased expression of and affects the localization of MAPK1 protein (PMID 38598786)
- [Sodium Chloride co-treated with Furaldehyde] results in increased expression of MAPRE1 protein (PMID 38598786)
- [Sodium Chloride co-treated with pyrogallol 1,3-dimethyl ether] results in decreased expression of MAPRE1 protein (PMID 38598786)
- [Sodium Chloride co-treated with Furaldehyde] results in increased expression of MARCKS protein (PMID 38598786)
- [Sodium Chloride co-treated with pyrogallol 1,3-dimethyl ether] results in increased expression of and affects the localization of MARCKS protein (PMID 38598786)
- [Sodium Chloride co-treated with pyrogallol 1,3-dimethyl ether] results in increased expression of and affects the localization of MARCKSL1 protein (PMID 38598786)
- [Sodium Chloride co-treated with Furaldehyde] results in decreased expression of and affects the localization of MARK2 protein (PMID 38598786)
- [Sodium Chloride co-treated with Furaldehyde] results in decreased expression of MARS1 protein (PMID 38598786)
- [Sodium Chloride co-treated with Furaldehyde] results in increased expression of and affects the localization of MARS1 protein (PMID 38598786)
- [Sodium Chloride co-treated with pyrogallol 1,3-dimethyl ether] results in decreased expression of and affects the localization of MARS1 protein (PMID 38598786)
- [Sodium Chloride co-treated with pyrogallol 1,3-dimethyl ether] results in increased expression of MARS1 protein (PMID 38598786)
- [Sodium Chloride co-treated with pyrogallol 1,3-dimethyl ether] results in decreased expression of and affects the localization of MAST4 protein (PMID 38598786)
- [Sodium Chloride co-treated with Furaldehyde] results in decreased expression of MATR3 protein (PMID 38598786)
- [Sodium Chloride co-treated with Furaldehyde] results in increased expression of and affects the localization of MATR3 protein (PMID 38598786)
- [Sodium Chloride co-treated with pyrogallol 1,3-dimethyl ether] results in decreased expression of and affects the localization of MATR3 protein (PMID 38598786)
- [Sodium Chloride co-treated with Furaldehyde] results in increased expression of and affects the localization of MCTS1 protein (PMID 38598786)
- [Sodium Chloride co-treated with pyrogallol 1,3-dimethyl ether] results in decreased expression of and affects the localization of MCTS1 protein (PMID 38598786)
- [Sodium Chloride co-treated with Furaldehyde] results in increased expression of and affects the localization of MDH1 protein (PMID 38598786)
- [Sodium Chloride co-treated with Furaldehyde] results in increased expression of MDH1 protein (PMID 38598786)
- [Sodium Chloride co-treated with pyrogallol 1,3-dimethyl ether] results in decreased expression of MDH1 protein (PMID 38598786)
- [Sodium Chloride co-treated with Furaldehyde] results in increased expression of and affects the localization of MDH2 protein (PMID 38598786)
- [Sodium Chloride co-treated with Furaldehyde] results in increased expression of and affects the localization of ME1 protein (PMID 38598786)
- [Sodium Chloride co-treated with Furaldehyde] results in increased expression of ME1 protein (PMID 38598786)
- [Sodium Chloride co-treated with pyrogallol 1,3-dimethyl ether] results in decreased expression of ME1 protein (PMID 38598786)
- [Sodium Chloride co-treated with Furaldehyde] results in increased expression of and affects the localization of ME2 protein (PMID 38598786)
- [Sodium Chloride co-treated with Furaldehyde] results in increased expression of ME2 protein (PMID 38598786)
- [Sodium Chloride co-treated with pyrogallol 1,3-dimethyl ether] results in increased expression of ME2 protein (PMID 38598786)
- [Sodium Chloride co-treated with Furaldehyde] results in decreased expression of and affects the localization of MEAK7 protein (PMID 38598786)
- [Sodium Chloride co-treated with pyrogallol 1,3-dimethyl ether] results in increased expression of and affects the localization of MEAK7 protein (PMID 38598786)
- [Sodium Chloride co-treated with pyrogallol 1,3-dimethyl ether] results in increased expression of MGST1 protein (PMID 38598786)
- [Sodium Chloride co-treated with Furaldehyde] results in decreased expression of MPRIP protein (PMID 38598786)
- [Sodium Chloride co-treated with pyrogallol 1,3-dimethyl ether] results in decreased expression of and affects the localization of MPRIP protein (PMID 38598786)
- [Sodium Chloride co-treated with pyrogallol 1,3-dimethyl ether] results in increased expression of MPRIP protein (PMID 38598786)
- [Sodium Chloride co-treated with Furaldehyde] results in decreased expression of MPST protein (PMID 38598786)
- [Sodium Chloride co-treated with Furaldehyde] results in increased expression of and affects the localization of MPST protein (PMID 38598786)
- [Sodium Chloride co-treated with pyrogallol 1,3-dimethyl ether] results in decreased expression of and affects the localization of MPST protein (PMID 38598786)
